Heme A biosynthesis in Symbiobacterium thermophilum (strain DSM 24528 / JCM 14929 / IAM 14863 / T)

Class: Porphyrin-containing compound metabolism

Sub-pathway: heme A from heme O
Step 1 of 1: Heme A synthase, gene ctaA (STH2618), UniProt Q67L43, EC 1.17.99.9
  Fe(II)-heme o + 2 A + H2O => Fe(II)-heme a + 2 AH2 [RHEA:63388]
  Cofactors: heme b
  Location: Cell membrane; Multi-pass membrane protein
  Evidence for the pathway: by sequence model
